Curated chemical-gene interactions, Comparative Toxicogenomics Database
Organism: Drosophila melanogaster

Interactions in context:
- SLC29A3 protein affects the metabolism of the compound (PMID 19336477)

Effects on cell and tissue processes:
- [Atrazine affects glucose homeostasis] which results in increased abundance of the compound (PMID 31319158)
- [Atrazine affects glucose homeostasis] which results in increased abundance of the compound, in Hemolymph (PMID 31319158)
- [Dichlorvos affects glucose homeostasis] which results in increased abundance of the compound (PMID 31319158)
- [Dichlorvos affects glucose homeostasis] which results in increased abundance of the compound, in Hemolymph (PMID 31319158)
- SOD2 inhibits the reaction [[Atrazine affects glucose homeostasis] which results in increased abundance of the compound] (PMID 31319158)
- [5-hydroxymethylfurfural affects glucose metabolic process] which results in increased abundance of the compound, in Embryo, Nonmammalian (PMID 38754806)
- [Ozone affects glucose metabolic process] which results in decreased abundance of the compound (PMID 39151609)

Compound: Glucose (MeSH D005947)
